iLJ478: Glutamate and glutamin metabolism
Organism: Thermotoga maritima MSB8
1 reaction.

reaction | equation | compartment | EC | gene rule | PMID
GLUR: Glutamate racemase | D-Glutamate <=> L-Glutamate | cytosol | 5.1.1.3 | - | -